Relations of Homo sapiens RPL23AP1 in Comparative Toxicogenomics Database, through Pathway Commons

RPL23AP1 is affected by 5-fluorouracil [PMID 16101138].